Caption: The potential targets of YZG-331. (A) YZG-331 increases GAD activity to promote GABA; (B) YZG-331 increases GABA, histamine and 1-methylhistamine levels in the rat brain; (C) YZG-331 may accelerate the inactivation of histamine via OCT3; The increased peripheral histamine permeates the pineal gland; (D) YZG-331 enhances intracellular histidine uptake and acts upon OCT3 to increase the outward transport of histamine in the periphery. Gln, glutamine; Glu, glutamate; GABA, γ-aminobutyric acid; His, histidine; HA, histamine; 1-methylHA, 1-methyl histamine; SA, succinic acid; TCA, tricarboxylic acid; GS, glutamine synthetase; PAG, phosphate-activated glutaminase; GAD, glutamic acid decarboxylase; HNMT, histamine N-methyltransferase; HDC, histidine decarboxylase; OCT3, organic cation transporter 3; PMAT, plasma membrane monoamine transporter; VMAT2, vesicular monoamine transporter 2; H1R, histamine H1 receptor; H2R, histamine H2 receptor; H3R, histamine H3 receptor. The histamine pathway in the brain has been illustrated according to a previous report.
Paper: Spatiotemporally resolved metabolomics and isotope tracing reveal CNS drug targets. Bo Jin, et al. Acta Pharm Sin B. 2023 Apr;13(4):1699-1710. PMC10149982, F7
Pathway figure: Spatiotemporally resolved metabolomics and isotope tracing reveal CNS drug targets
